anaphase-promoting complex subunit 2
KEGG ortholog K03349
Symbol: APC2, ANAPC2

[Pathways]
* Cell cycle (map04110)
* Cell cycle - yeast (map04111)
* Meiosis - yeast (map04113)
* Oocyte meiosis (map04114)
* Ubiquitin mediated proteolysis (map04120)
* Progesterone-mediated oocyte maturation (map04914)
* Human T-cell leukemia virus 1 infection (map05166)

[Functional classification]
* KEGG Orthology (KO) > Brite Hierarchies > Protein families: genetic information processing > Ubiquitin system
* KEGG Orthology (KO) > Brite Hierarchies > Protein families: genetic information processing > Chromosome and associated proteins
* Ubiquitin system > Ubiquitin ligases (E3) > Multi subunit type E3 > APC/C > Cullin
* Chromosome and associated proteins > Eukaryotic type > Sister chromatid separation proteins > APC/C complex

[Genes in model organisms]
* Homo sapiens (human): ANAPC2
* Mus musculus (house mouse): Anapc2
* Drosophila melanogaster (fruit fly): mr
* Caenorhabditis elegans (nematode): apc-2
* Saccharomyces cerevisiae (budding yeast): APC2
* Arabidopsis thaliana (thale cress): APC2
* Rattus norvegicus (rat): Anapc2
* Danio rerio (zebrafish): anapc2
* Schizosaccharomyces pombe (fission yeast): apc2
* Oryza sativa japonica (Japanese rice): 4336204

[References]
* Tang Z et al. APC2 Cullin protein and APC11 RING protein comprise the minimal ubiquitin ligase module of the anaphase-promoting complex. Mol Biol Cell 12:3839-51 (2001) doi:10.1091/mbc.12.12.3839
* Yu H et al. Identification of a cullin homology region in a subunit of the anaphase-promoting complex. Science 279:1219-22 (1998) PMID:9469815
